Caption: Role of α-ketoglutarate and its receptor, OXGR1, in the regulation of renal Na+ transport. α-ketoglutarate (αKG) is freely filtered by the glomerulus. During alkalosis, Na+ reabsorption in the proximal segment is reduced and the reabsorption of αKG is blunted, increasing its concentration in the lumen. This high level of αKG delivered to the distal tubule may activate its receptor in the B-intercalated cells. The signalling pathway triggered by this activation is still unknown but activates the Pds/NDBCE system, leading to an increased Na+ reabsorption. In case of acidosis, the filtered pool of αKG is reabsorbed by the proximal tubule, decreasing its luminal concentration and blunting the activation of OXGR1 in the CD. In this case, the reabsorption of Na+ in the distal nephron is not stimulated. CD: Collecting duct; NDBCE: Na+-driven bicarbonate/Cl- exchanger; OXGR1: 2-oxoglutarate receptor 1; αKG: α-ketoglutarate.
Paper: New insights into sodium transport regulation in the distal nephron: Role of G-protein coupled receptors. Luciana Morla, et al. World J Biol Chem. 2016 Feb 26;7(1):44-63. PMC4768124, F4
Pathway figure: Role of Alpha-ketoglutarate and its receptor, OXGR1, in the regulation of renal Na+ transport
